OR3A3 (olfactory receptor, family 3, subfamily A, member 3)
Signalling relations curated in SPIKE. Organism: Homo sapiens.

Member of: Olfactory receptors-F3 (family)